Reaction: pyrimidine-5'-nucleotide phosphoribo(deoxyribo)hydrolase
KEGG reaction R02171

Equation:
Pyrimidine 5'-nucleotide + H2O <=> Pyrimidine + D-Ribose 5-phosphate + H+

Compounds:
- H2O (C00001, H2O)
- H+ (C00080, H)
- D-Ribose 5-phosphate (C00117, C5H11O8P)
- Pyrimidine (C00396, C4H4N2)
- Pyrimidine 5'-nucleotide (C03536, C9H14N2O7P)

Substrate-product pairs:
- Pyrimidine / Pyrimidine 5'-nucleotide (RC00033)
- D-Ribose 5-phosphate / Pyrimidine 5'-nucleotide (RC00485)

Enzymes:
- pyrimidine-5'-nucleotide nucleosidase (EC 3.2.2.10)

Cross-references:
- RHEA: 13428
